Target: TRPS1
Organism: Homo sapiens
Identifier: Q9UHF7
Protein name: Zinc finger transcription factor Trps1

Regulation collected from pathway and interaction resources:
- UBE2I (SUMO-conjugating enzyme UBC9) activates TRPS1 [HINT, Lit-BM-17, Wang; PMID 17391059, 23772552]
- GDF5 (Growth/differentiation factor 5) activates TRPS1 [SIGNOR; PMID 18363966]
- RNF4 (E3 ubiquitin-protein ligase RNF4) inhibits TRPS1 [HPRD, SPIKE, Wang; PMID 12885770]
- AR (Androgen receptor) induces transcription of TRPS1 [DoRothEA-A, GEREDB, HTRIdb, ReMap, RegNetwork, TRED, TRRUST, DoRothEA confidence A; PMID 15613454, 20610535]
- ESR1 (Estrogen receptor) induces transcription of TRPS1 [ExTRI, HTRIdb, PAZAR, ReMap, DoRothEA confidence B; PMID 23031797, 18414489]
- FOXP3 (Forkhead box protein P3) regulates transcription of TRPS1 [HTRIdb; PMID 20554955]
- SNAI2 (Zinc finger protein SNAI2) represses transcription of TRPS1 [ExTRI, NTNU.Curated; PMID 23031797]
- hsa-miR-221 targets the mRNA of TRPS1 [miRTarBase; PMID 21673316]
- hsa-miR-222-3p targets the mRNA of TRPS1 [miRTarBase; PMID 21673316]
- hsa-miR-302d targets the mRNA of TRPS1 [miR2Disease, miRTarBase, miRecords; PMID 19229866]
- hsa-miR-372-3p targets the mRNA of TRPS1 [miRTarBase; PMID 19229866]
- Binding partners, no direction known: DYNLL1 [HINT, LMPID; PMID 12761050, 26496610, 33961781, 35271311, 21533121]; DYNLL2 [HINT, LMPID; PMID 33961781, 35271311, 21533121]

Intercellular roles and location: intracellular